EC 1.5.1.2: pyrroline-5-carboxylate reductase (BRENDA) (part 3 of 3)
Reaction: L-proline + NAD(P)+ = 1-pyrroline-5-carboxylate + NAD(P)H + H+

Ruszkowski, M.; Nocek, B.; Forlani, G.; Dauter, Z. The structure of Medicago truncatula delta(1)-pyrroline-5-carboxylate reductase provides new insights into regulation of proline biosynthesis in plants (2015), Front. Plant Sci., 6, 869.
Organisms: Medicago truncatula
Protein: MTR_7g090160 (G7KRM5)
Substrates and products: 1-pyrroline-5-carboxylate + NADH + H+ -> L-proline + NAD+; 1-pyrroline-5-carboxylate + NADPH + H+ -> L-proline + NADP+
Cofactors: NADH; NADPH
Activators (+): Cl- (progressive stimulation by chloride ions from 20-200 mM, inhibitory above. At 100 mM, 1.8fold stimulation in presence of NADH)
Inhibitors (-): Cl- (progressive stimulation from 20-200 mM, inhibitory above)
IC50: 0.485 mM for Cl- (cofactor NADH, pH 7.5, 35°C); 0.704 mM for Cl- (cofactor NADPH, pH 7.5, 35°C)
KM: 0.02 mM for 1-pyrroline-5-carboxylate (cosubstrate NADPH, pH 7.5, 35°C); 0.039 mM for NADPH (pH 7.5, 35°C); 0.24 mM for 1-pyrroline-5-carboxylate (cosubstrate NADH, pH 7.5, 35°C); 0.468 mM for NADH (pH 7.5, 35°C)
kcat: 1.113 s-1 for NADPH (pH 7.5, 35°C); 2.972 s-1 for NADH (pH 7.5, 35°C)
kcat/KM: 6350 mM-1 s-1 for NADH (pH 7.5, 35°C); 28500 mM-1 s-1 for NADPH (pH 7.5, 35°C)
Source tissue: leaf
Subunits: enzyme is a decamer of five dimers, crystallization data
Crystal structure: crystal structures of unliganded P5CR decamer, and its complexes with the products NAD+, NADP+, and L-proline, to 1.7, 1.85, 1.95, and 2.1 A resolution, respectively
Cloning: expression in Escherichia coli
Names used: MTR_7g090160

Christensen, E.M.; Patel, S.M.; Korasick, D.A.; Campbell, A.C.; Krause, K.L.; Becker, D.F.; Tanner, J.J. Resolving the cofactor-binding site in the proline biosynthetic enzyme human pyrroline-5-carboxylate reductase 1 (2017), J. Biol. Chem., 292, 7233-7243.
Organisms: Homo sapiens
Protein: PYCR1 (P32322)
Substrates and products: 1-pyrroline-5-carboxylate + NADH + H+ -> L-proline + NAD+; 1-pyrroline-5-carboxylate + NADPH + H+ -> L-proline + NADP+
KM: 0.07 mM for NADH (wild-type, pH 7.5, 37°C); 0.159 mM for NADPH (mutant T238A, pH 7.5, 37°C); 0.283 mM for NADPH (wild-type, pH 7.5, 37°C); 0.667 mM for 1-pyrroline-5-carboxylate (cosubstrate NADPH, wild-type, pH 7.5, 37°C); 2.887 mM for 1-pyrroline-5-carboxylate (mutant T238A, wild-type, pH 7.5, 37°C)
kcat: 14 s-1 for 1-pyrroline-5-carboxylate (mutant T238A, wild-type, pH 7.5, 37°C); 23 s-1 for NADPH (mutant T238A, pH 7.5, 37°C); 31 s-1 for 1-pyrroline-5-carboxylate (cosubstrate NADPH, wild-type, pH 7.5, 37°C); 74 s-1 for NADPH (wild-type, pH 7.5, 37°C); 218 s-1 for NADH (wild-type, pH 7.5, 37°C)
kcat/KM: 50 mM-1 s-1 for 1-pyrroline-5-carboxylate (mutant T238A, wild-type, pH 7.5, 37°C); 260 mM-1 s-1 for NADPH (wild-type, pH 7.5, 37°C); 470 mM-1 s-1 for 1-pyrroline-5-carboxylate (cosubstrate NADPH, wild-type, pH 7.5, 37°C); 1400 mM-1 s-1 for NADPH (mutant T238A, pH 7.5, 37°C); 3100 mM-1 s-1 for NADH (wild-type, pH 7.5, 37°C)
Localisation: mitochondrion
Variants: T238A (mutation in conserved residue, about 10fold decrease in catalytic efficiency)
Subunits: enzyme forms a concentration-dependent decamer in solution, sedimentation velocity data
Crystal structure: binary complexes of PYCR1 with NADPH or proline, at 1.9 A resolution, and a ternary complex containing NADPH and a P5C/proline analog, to 1.85 A resolution. NADPH is bound to the Rossmann fold. Structures provide a model of the Michaelis complex formed during hydride transfer
Names used: Pycr1

Struys, E.A.; Jansen, E.E.; Salomons, G.S. Human pyrroline-5-carboxylate reductase (PYCR1) acts on delta(1)-piperideine-6-carboxylate generating L-pipecolic acid (2014), J. Inherit. Metab. Dis., 37, 327-332.
Organisms: Homo sapiens
Substrates and products: piperideine-6-carboxylate + NADH + H+ => L-pipecolic acid + NAD+ (product: L-pipecolic acid is the sole product); piperideine-6-carboxylate + NADPH + H+ => L-pipecolic acid + NADP+ (product: L-pipecolic acid is the sole product)
Cofactors: NADH; NADPH
Inhibitors (-): DL-pipecolic acid (65% inhibition at 10mM); L-proline (94% inhibition at 10 mM)
Names used: Pycr1

Giberti, S.; Funck, D.; Forlani, G. delta1-Pyrroline-5-carboxylate reductase from Arabidopsis thaliana: stimulation or inhibition by chloride ions and feedback regulation by proline depend on whether NADPH or NADH acts as co-substrate (2014), New Phytol., 202, 911-919.
Organisms: Arabidopsis thaliana
Protein: P5CR (F4K884)
Substrates and products: 1-pyrroline-5-carboxylate + NADH + H+ -> L-proline + NAD+; 1-pyrroline-5-carboxylate + NADPH + H+ -> L-proline + NADP+
Cofactors: NADH; NADPH
Metals and ions: KCl (stimulation of NADPH-dependent reaction, 70% stimulation at 100 mM); NaCl (stimulation of NADPH-dependent reaction, 70% stimulation at 100 mM)
Inhibitors (-): KCl (inhibitory on NADH-dependent reaction); not inhibitory: NAD+; NaCl (inhibitory on NADH-dependent reaction); NADP+
IC50: 0.032 mM for NADP+ (cofactor NADH, pH 7.8, 35°C); 1.44 mM for NADP+ (cofactor NADPH, pH 7.8, 35°C); 200 mM for NaCl (cofactor NADH, pH 7.8, 35°C); 200 mM for KCl (cofactor NADH, pH 7.8, 35°C)
KM: 0.026 mM for NADPH (pH 7.8, 35°C); 0.096 mM for 1-pyrroline-5-carboxylate (cofactor NADPH, pH 7.8, 35°C); 0.21 mM for NADH (pH 7.8, 35°C); 0.915 mM for 1-pyrroline-5-carboxylate (cofactor NADH, pH 7.8, 35°C)
kcat: 694 s-1 for NADPH (pH 7.8, 35°C); 3049 s-1 for NADH (pH 7.8, 35°C)
Source tissue: callus (cell suspension culture established from cotyledon-derived calli)
Subunits: dodecamer (12 * 28000, SDS-PAGE)
Molecular weight: 28000 Da; 354000 Da (gel filtration)
pH optimum: 7.3 (cofactor NADH); 8.4 (cofactor NADPH)
pI: 4.7 (isoelectric focusing)
Cloning: expression in Esherichia coli

Hallen, A.; Cooper, A.J. Reciprocal control of thyroid binding and the pipecolate pathway in the brain (2017), Neurochem. Res., 42, 217-243 .
Organisms: Homo sapiens
Protein: PYCR2 (Q96C36)
Natural substrates and products: 1-pyrroline-5-carboxylate + NADH + H+ -> L-proline + NAD+; 1-pyrroline-5-carboxylate + NADPH + H+ -> L-proline + NADP+; L-pipecolate + NAD+ -> DELTA1-piperideine 6-carboxylate + NADH + H+; L-pipecolate + NADP+ -> DELTA1-piperideine 6-carboxylate + NADPH + H+
Cofactors: NAD+; NADH; NADP+; NADPH
Function: evolution (enzymes that reduce DELTA1-pyrroline-5-carboxylate and DELTA1-piperideine-6-carboxylate are aldimine reductases whereas enzymes that reduce DELTA1-piperideine-2-carboxylate and DELTA1-pyrroline-2-carboxylate (P2C/Pyr2C) are ketimine reductases (KRs)); metabolism (mammalian tissues contain a Pyr5C/P6C reductase that is distinct from Pyr2C/P2C reductase. In higher eukaryotes Pyr5C is also generated by a mitochondrial isozyme Pyr5C synthetase (isozyme PYCR1, UniProt ID P32322). Lysine/ornithine catabolism and interconnected pathways with 5-carbon amino acid (L-glutamate gamma-semialdehyde, L-glutamate, L-ornithine, L-proline) metabolism in mammalian tissues, overview. Although the ketimine reductase (KR) is important in the formation of L-pipecolate in the brain, it is also an important source of L-proline. This proline (via proline oxidase) in turn is an important source of Pyr5C and hence of glutamate and to a lesser extent ornithine); physiological function (L-proline has important roles in mammalian bioenergetics, cellular redox control, apoptosis and cancer. In mammals, Pyr5C reductase exists in two isoforms: a short form is present in the intestine that is feedback inhibited by ornithine and may be important in the synthesis of L-arginine from L-glutamate in the intestine. On the other hand, most other tissues express a long form of DELTA1-pyrroline-5-carboxylate reductase, which is thought to be important in the synthesis of L-proline from L-glutamate)
Localisation: cytosol
Source tissue: astrocyte; brain; neuron
pH optimum: 5
pH range: 5-7 (about 60% higher reaction rate at pH 5.0 compared to pH 7.0)
Temperature optimum: 37 °C (assay at)
Names used: aldimine reductase; DELTA1-pyrroline-5-carboxylate reductase; Pyr5C reductase

BRENDA reference 762610
Organisms: Homo sapiens
Protein: PYCR1 (P32322)
Expression: down-regulated (PI3K inhibition significantly reduces PYCR1 mRNA and protein expression. Nutrient stress induced by glucose deprivation also regulates PYCR1 expression)
Localisation: mitochondrion
Application: medicine (PYCR1 expression is upregulated in different gastric cancer cohorts. High PYCR1 protein expression is correlated with advanced tumor stage, aggressive histological type and high Ki-67 index. High PYCR1 expression in gastric cancer tissues is an indicator of poor outcome in gastric cancer patients. In vitro, PYCR1 knockdown markedly attenuates gastric cancer cells growth and promoted apoptosis, while overexpression produces the opposite effects. PI3K/Akt axis is strongly correlated with PYCR1 expression and PIK3CB and AKT1 mRNA expression are positively associated with PYCR1 in gastric cancer tissues. PI3K inhibition significantly reduces PYCR1 mRNA and protein expression. Nutrient stress induced by glucose deprivation also regulates PYCR1 expression)

Patel, S.; Seravalli, J.; Liang, X.; Tanner, J.; Becker, D. Disease variants of human Delta1-pyrroline-5-carboxylate reductase 2 (PYCR2) (2021), Arch. Biochem. Biophys., 703, 108852 .
Organisms: Homo sapiens
Protein: PYCR2 (Q96C36) (PYCR2 (Q96C36): isoform PYRC2)
Reaction and mechanism: L-proline + NAD(P)+ = 1-pyrroline-5-carboxylate + NAD(P)H + H+ (enzyme PYCR2 kinetics suggest a sequential binding mechanism with L-P5C binding before NAD(P)H and NAD(P)+ releasing before L-Pro)
Natural substrates and products: 1-pyrroline-5-carboxylate + NADH + H+ -> L-proline + NAD+; 1-pyrroline-5-carboxylate + NADPH + H+ -> L-proline + NADP+
Substrates and products: 1-pyrroline-5-carboxylate + NADH -> L-proline + NAD+; 1-pyrroline-5-carboxylate + NADPH -> L-proline + NADP+
Cofactors: PYCR2 does not show a strong preference for NADH or NADPH; NAD+; NADH; NADP+; NADPH
Inhibitors (-): L-proline (at 0-500 microM, the value of KMapp increases whereas Vlim remains fairly unchanged, which is consistent with competitive inhibition)
Ki: product(s) inhibition kinetics are analyzed by global fitting of the data to different inhibition models; 0.145 mM for L-proline (pH 7.5, 37°C, recombinant wild-type enzyme, competitive inhibition)
KM: steady-state kinetics of the wild-type enzyme and mutants; 0.03 mM for NADH (mutant R119C, pH 7.5, 37°C); 0.034 mM for NADH (pH 7.5, 37°C, recombinant mutant R119C, with 1-pyrroline-5-carboxylate); 0.119 mM for NADPH (pH 7.5, 37°C, recombinant mutant R251C, with 1-pyrroline-5-carboxylate); 0.12 mM for NADPH (mutant R251C, pH 7.5, 37°C); 0.216 mM for NADPH (pH 7.5, 37°C, recombinant wild-type enzyme, with 1-pyrroline-5-carboxylate); 0.22 mM for NADPH (wild-type, pH 7.5, 37°C); 0.298 mM for NADH (pH 7.5, 37°C, recombinant wild-type enzyme, with 1-pyrroline-5-carboxylate); 0.3 mM for NADH (wild-type, pH 7.5, 37°C); 0.317 mM for 1-pyrroline-5-carboxylate (pH 7.5, 37°C, recombinant mutant R119C, with NADH); 0.32 mM for 1-pyrroline-5-carboxylate (mutant R119C, cosubstrate NADH, pH 7.5, 37°C); 0.33 mM for 1-pyrroline-5-carboxylate (mutant R119C, cosubstrate NADPH, pH 7.5, 37°C); 0.334 mM for 1-pyrroline-5-carboxylate (pH 7.5, 37°C, recombinant mutant R119C, with NADPH); 0.537 mM for NADPH (pH 7.5, 37°C, recombinant mutant R119C, with 1-pyrroline-5-carboxylate); 0.54 mM for NADPH (mutant R119C, pH 7.5, 37°C); 0.949 mM for 1-pyrroline-5-carboxylate (pH 7.5, 37°C, recombinant wild-type enzyme, with NADPH); 0.95 mM for NADH (mutant R251C, pH 7.5, 37°C); 0.953 mM for NADH (pH 7.5, 37°C, recombinant mutant R251C, with 1-pyrroline-5-carboxylate); 0.99 mM for 1-pyrroline-5-carboxylate (wild-type, cosubstrate NADPH, pH 7.5, 37°C); 1.315 mM for 1-pyrroline-5-carboxylate (pH 7.5, 37°C, recombinant mutant R251C, with NADH); 1.32 mM for 1-pyrroline-5-carboxylate (mutant R251C, cosubstrate NADH, pH 7.5, 37°C); 1.499 mM for 1-pyrroline-5-carboxylate (pH 7.5, 37°C, recombinant mutant R251C, with NADPH); 1.5 mM for 1-pyrroline-5-carboxylate (mutant R251C, cosubstrate NADPH, pH 7.5, 37°C); 1.509 mM for 1-pyrroline-5-carboxylate (pH 7.5, 37°C, recombinant wild-type enzyme, with NADH); 1.51 mM for 1-pyrroline-5-carboxylate (wild-type, cosubstrate NADH, pH 7.5, 37°C)
kcat: 0.015 s-1 for NADH (mutant R119C, pH 7.5, 37°C); 0.015 s-1 for NADH (pH 7.5, 37°C, recombinant mutant R119C, with 1-pyrroline-5-carboxylate); 0.08 s-1 for 1-pyrroline-5-carboxylate (mutant R119C, cosubstrate NADH, pH 7.5, 37°C); 0.08 s-1 for 1-pyrroline-5-carboxylate (pH 7.5, 37°C, recombinant mutant R119C, with NADH); 0.13 s-1 for 1-pyrroline-5-carboxylate (mutant R119C, cosubstrate NADPH, pH 7.5, 37°C); 0.13 s-1 for 1-pyrroline-5-carboxylate (pH 7.5, 37°C, recombinant mutant R119C, with NADPH); 1.5 s-1 for NADPH (mutant R119C, pH 7.5, 37°C); 1.5 s-1 for NADPH (pH 7.5, 37°C, recombinant mutant R119C, with 1-pyrroline-5-carboxylate); 1.8 s-1 for NADPH (mutant R251C, pH 7.5, 37°C); 1.8 s-1 for NADPH (pH 7.5, 37°C, recombinant mutant R251C, with 1-pyrroline-5-carboxylate); 3.1 s-1 for 1-pyrroline-5-carboxylate (mutant R251C, cosubstrate NADPH, pH 7.5, 37°C); 3.1 s-1 for 1-pyrroline-5-carboxylate (pH 7.5, 37°C, recombinant mutant R251C, with NADPH); 3.2 s-1 for 1-pyrroline-5-carboxylate (mutant R251C, cosubstrate NADH, pH 7.5, 37°C); 3.2 s-1 for 1-pyrroline-5-carboxylate (pH 7.5, 37°C, recombinant mutant R251C, with NADH); 5.9 s-1 for NADH (mutant R251C, pH 7.5, 37°C); 5.9 s-1 for NADH (pH 7.5, 37°C, recombinant mutant R251C, with 1-pyrroline-5-carboxylate); 24 s-1 for NADPH (wild-type, pH 7.5, 37°C); 24 s-1 for NADPH (pH 7.5, 37°C, recombinant wild-type enzyme, with 1-pyrroline-5-carboxylate); 26 s-1 for 1-pyrroline-5-carboxylate (wild-type, cosubstrate NADPH, pH 7.5, 37°C); 26 s-1 for 1-pyrroline-5-carboxylate (pH 7.5, 37°C, recombinant wild-type enzyme, with NADPH); 47.9 s-1 for NADH (wild-type, pH 7.5, 37°C); 47.9 s-1 for NADH (pH 7.5, 37°C, recombinant wild-type enzyme, with 1-pyrroline-5-carboxylate); 61.3 s-1 for 1-pyrroline-5-carboxylate (wild-type, cosubstrate NADH, pH 7.5, 37°C); 61.3 s-1 for 1-pyrroline-5-carboxylate (pH 7.5, 37°C, recombinant wild-type enzyme, with NADH)
kcat/KM: 0.25 mM-1 s-1 for 1-pyrroline-5-carboxylate (mutant R119C, cosubstrate NADH, pH 7.5, 37°C); 0.25 mM-1 s-1 for 1-pyrroline-5-carboxylate (pH 7.5, 37°C, recombinant mutant R119C, with NADH); 0.39 mM-1 s-1 for 1-pyrroline-5-carboxylate (pH 7.5, 37°C, recombinant mutant R119C, with NADPH); 0.4 mM-1 s-1 for 1-pyrroline-5-carboxylate (mutant R119C, cosubstrate NADPH, pH 7.5, 37°C); 0.44 mM-1 s-1 for NADH (mutant R119C, pH 7.5, 37°C); 0.441 mM-1 s-1 for NADH (pH 7.5, 37°C, recombinant mutant R119C, with 1-pyrroline-5-carboxylate); 2.07 mM-1 s-1 for 1-pyrroline-5-carboxylate (pH 7.5, 37°C, recombinant mutant R251C, with NADPH); 2.1 mM-1 s-1 for 1-pyrroline-5-carboxylate (mutant R251C, cosubstrate NADPH, pH 7.5, 37°C); 2.4 mM-1 s-1 for 1-pyrroline-5-carboxylate (mutant R251C, cosubstrate NADH, pH 7.5, 37°C); 2.43 mM-1 s-1 for 1-pyrroline-5-carboxylate (pH 7.5, 37°C, recombinant mutant R251C, with NADH); 2.793 mM-1 s-1 for NADPH (pH 7.5, 37°C, recombinant mutant R119C, with 1-pyrroline-5-carboxylate); 2.8 mM-1 s-1 for NADPH (mutant R119C, pH 7.5, 37°C); 6.19 mM-1 s-1 for NADH (pH 7.5, 37°C, recombinant mutant R251C, with 1-pyrroline-5-carboxylate); 6.2 mM-1 s-1 for NADH (mutant R251C, pH 7.5, 37°C); 15 mM-1 s-1 for NADPH (mutant R251C, pH 7.5, 37°C); 15.13 mM-1 s-1 for NADPH (pH 7.5, 37°C, recombinant mutant R251C, with 1-pyrroline-5-carboxylate); 26 mM-1 s-1 for 1-pyrroline-5-carboxylate (wild-type, cosubstrate NADPH, pH 7.5, 37°C); 27.4 mM-1 s-1 for 1-pyrroline-5-carboxylate (pH 7.5, 37°C, recombinant wild-type enzyme, with NADPH); 40.62 mM-1 s-1 for 1-pyrroline-5-carboxylate (pH 7.5, 37°C, recombinant wild-type enzyme, with NADH); 41 mM-1 s-1 for 1-pyrroline-5-carboxylate (wild-type, cosubstrate NADH, pH 7.5, 37°C); 111 mM-1 s-1 for NADPH (wild-type, pH 7.5, 37°C); 111.11 mM-1 s-1 for NADPH (pH 7.5, 37°C, recombinant wild-type enzyme, with 1-pyrroline-5-carboxylate); 160.74 mM-1 s-1 for NADH (pH 7.5, 37°C, recombinant wild-type enzyme, with 1-pyrroline-5-carboxylate); 161 mM-1 s-1 for NADH (wild-type, pH 7.5, 37°C)
Function: malfunction (homozygous mutations in human PYCR2 lead to postnatal microcephaly and hypomyelination, including hypomyelinating leukodystrophy type 10. PYCR2 mutations are detected in patients with lethal microcephaly, loss of PYCR2 is proposed to impair mitochondria function and disrupt oxidative balance, namely NAD(P)+ levels. The R251C variant displays the least overall regular alpha-helical character of the PYCR2 proteins, yet the R251C variant also displays strong overall regular beta-strand or beta-sheet character); metabolism (sequential binding mechanism with 1-pyrroline-5-carboxylate binding before NAD(P)H and NAD(P)+ releasing before L-Pro); metabolism (the enzyme is involved in the proline metabolism in the mitochondrion, overview); physiological function (pyrroline-5-carboxylate reductase (PYCR in humans) catalyzes the final step of L-proline biosynthesis by catalyzing the reduction of L-DELTA1-pyrroline-5-carboxylate (L-P5C) to L-proline using NAD(P)H as the hydride donor. In humans, three isoforms PYCR1c, and PYCR3 are known. Isozyme PYCR3 is a cytosolic enzyme whereas PYCR1 and PYCR2 are identified as mitochondrial isozymes. PYCR2 not only drives cellular supply of L-proline but it is also important for redox cycling of NAD(P)H/NAD(P)+)
Expression: up-regulated (in a mass spectrometry-based screening of metabolites in tissue sections from 256 esophageal squamous cell carcinoma (ESCC) patients, a significant upregulation of L-proline metabolism is found in the cancer region compared to the normal epithelium and muscle regions. Immunohistochemistry staining of the ESCC tissue sections identifies PYCR2 as the most enriched metabolic enzyme in the cancer region, consistent with increased L-proline found in the same tissue region)
Localisation: mitochondrion
Source tissue: epithelium; esophageal squamous cell carcinoma cell; skeletal muscle
Variants: R119C (mutation identified in patient with microcephaly and hypomyelination, mutant is catalytically impaired); R119C (a naturally occuring mutation in patients with microcephaly and hypomyelination. The mutant is catalytically impaired, depending on whether NADPH or NADH is used, the catalytic efficiency of the R119C protein variant is 40 or 366 times lower than that of the wild-type enzyme); R251C (mutation identified in patient with microcephaly and hypomyelination, mutant is catalytically impaired and has a pronounced folding defect); R251C (a naturally occuring mutation in patients with microcephaly and hypomyelination. The mutant is catalytically impaired, depending on whether NADPH or NADH is used, the catalytic efficiency of the R119C protein variant is 7 or 26 times lower than that of the wild-type enzyme. The R251C protein variant has a pronounced folding defect. The R251C variant displays the least overall regular alpha-helical character of the PYCR2 proteins, yet the R251C variant also displays strong overall regular beta-strand or beta-sheet character)
pH optimum: 7.5 (assay at)
Temperature optimum: 37 °C (assay at)
Thermal stability: 54-79 °C (PYCR2 wild-type and mutant R119C exhibit fairly sharp unfolding transitions and similar Tm values of 69°C and 67°C, respectively, whereas mutant R251C exhibits a dramatically lower Tm value of 54°C. Incubation of each PYCR2 enzyme with product ligands, L-Pro and NAD+, individually or together has no effect on the observed Tm values)
Cloning: gene PYR2, recombinant expression of His-tagged wild-type and mutant enzymes in Escherichia coli strain BL21 (DE3) pLysS
Purification: recombinant His-tagged wild-type and mutant enzymes from Escherichia coli strain BL21 (DE3) pLysS by nickel affinity chromatography, dialysis, and ultrafiltration
Names used: DELTA1-pyrroline-5-carboxylate reductase 2; PYCR2

Marchese, L.; Olavarria, K.; Mantilla, B.S.; Avila, C.C.; Souza, R.O.O.; Damasceno, F.S.; Elias, M.C.; Silber, A.M. Trypanosoma cruzi synthesizes proline via a delta1-pyrroline-5-carboxylate reductase whose activity is fine-tuned by NADPH cytosolic pools (2020), Biochem. J., 477, 1827-1845 .
Organisms: Trypanosoma cruzi, Trypanosoma cruzi CL Brener
Protein: Tc00.1047053509207.90 (Q4DH60) [Trypanosoma cruzi, Trypanosoma cruzi CL Brener]
Substrates and products: 1-pyrroline-5-carboxylate + NADPH + H+ -> L-proline + NADP+ [Trypanosoma cruzi, Trypanosoma cruzi CL Brener]
Inhibitors (-): NADPH (substrate inhibition) [Trypanosoma cruzi]
IC50: 0.045 mM for NADPH (pH 7, 28°C) [Trypanosoma cruzi]
KM: 0.0128 mM for NADPH (pH 7, 28°C) [Trypanosoma cruzi]; 0.0277 mM for 1-pyrroline-5-carboxylate (pH 7, 28°C) [Trypanosoma cruzi]
kcat: 1 s-1 for 1-pyrroline-5-carboxylate (pH 7, 28°C) [Trypanosoma cruzi]; 1.99 s-1 for NADPH (pH 7, 28°C) [Trypanosoma cruzi]
Function: physiological function (Trypanosoma cruzi biosynthesizes proline from 1-pyrroline-5-carboxylate, which is produced exclusively from glutamate. P5CR shows a higher expression in the insect-resident form of the parasite. The model that best explains the obtained data includes a non-competitive substrate inhibition mechanism) [Trypanosoma cruzi]
Localisation: cytosol [Trypanosoma cruzi]
Names used: P5CR [Trypanosoma cruzi]; TcCLB.509207.90 [Trypanosoma cruzi]

Ding, J.; Kuo, M.L.; Su, L.; Xue, L.; Luh, F.; Zhang, H.; Wang, J.; Lin, T.G.; Zhang, K.; Chu, P.; Zheng, S.; Liu, X.; Yen, Y. Human mitochondrial pyrroline-5-carboxylate reductase 1 promotes invasiveness and impacts survival in breast cancers (2017), Carcinogenesis, 38, 519-531 .
Organisms: Homo sapiens
Protein: PYCR1 (P32322) (isoform PYCR1)
Localisation: mitochondrion
Source tissue: breast cancer cell; MCF-7 cell; MDA-MB-231 cell
Application: medicine (both PYCR1 mRNA and protein expression are significantly associated with tumor size, grade and invasive molecular subtypes of breast cancers. Higher PYCR1 mRNA levels are significantly associated with poor survival of breast cancer patients, regardless of estrogen receptor status. Inhibition of PYCR1 by small-hairpin RNA significantly reduces the growth and invasion capabilities of the cells, while enhancing the cytotoxicity of doxorubicin in breast cancer cell lines MCF-7 (estrogen receptor positive) and MDA-MB-231 (estrogen receptor negative). Chemotherapy significantly improves survival in early-stage breast cancer patients with low PYCR1 expression levels)
Names used: Pycr1

Yin, F.; Huang, X.; Xuan, Y. Pyrroline-5-carboxylate reductase-2 promotes colorectal cancer progression via activating PI3K/AKT/mTOR pathway (2021), Dis. Markers, 2021, 9950663 .
Organisms: Homo sapiens
Protein: PYCR2 (Q96C36) (isoform PYRC2)
Function: physiological function (PYCR2 knockdown reduces cell viability, proliferation, migration, and invasion and increases apoptosis. PYCR2 knockdown increases Bax, cleaved caspase-3, and cleaved PARP levels and decreases Bcl-2, MMP-2, MMP-9, p-PI3K, p-AKT, and p-mTOR levels in colorectal cancer cells)
Source tissue: colorectal cancer cell
Application: medicine (PYCR2 is highly expressed in colorectal cancer patients and high PYCR2 expression is associated with advanced stage, adenocarcinoma, nodal metastasis, and poor survival rate. PYCR2 knockdown reduces cell viability, proliferation, migration, and invasion and increases apoptosis. PYCR2 knockdown increases Bax, cleaved caspase-3, and cleaved PARP levels and decreases Bcl-2, MMP-2, MMP-9, p-PI3K, p-AKT, and p-mTOR levels in colorectal cancer cells)
Names used: PYCR2

Christensen, E.M.; Bogner, A.N.; Vandekeere, A.; Tam, G.S.; Patel, S.M.; Becker, D.F.; Fendt, S.M.; Tanner, J.J. In crystallo screening for proline analog inhibitors of the proline cycle enzyme PYCR1 (2020), J. Biol. Chem., 295, 18316-18327 .
Organisms: Homo sapiens
Protein: PYCR1 (P32322)
Substrates and products: 1-pyrroline-5-carboxylate + NADH + H+ -> L-proline + NAD+
Inhibitors (-): cyclopentanecarboxylate; L-proline; L-tetrahydro-2-furoic acid; L-thiazolidine-2-carboxylate; L-thiazolidine-4-carboxylate; N-formyl-L-proline (competitive. Compound phenocopies the PYCR1 knockdown in MCF10A H-RASV12 breast cancer cells by inhibiting de novo proline biosynthesis and impairing spheroidal growth)
IC50: 0.1 mM for N-formyl-L-proline (pH 7.8, temperature not specified in the publication); 0.44 mM for L-thiazolidine-2-carboxylate (pH 7.8, temperature not specified in the publication); 0.6 mM for L-thiazolidine-4-carboxylate (pH 7.8, temperature not specified in the publication); 1.19 mM for cyclopentanecarboxylate (pH 7.8, temperature not specified in the publication); 1.72 mM for L-proline (pH 7.8, temperature not specified in the publication); 2.25 mM for L-tetrahydro-2-furoic acid (pH 7.8, temperature not specified in the publication)
Crystal structure: PYCR1 complexed with N-formyl-L-proline, inhibitor binding is accompanied by conformational changes in the active site, including the translation of an alpha-helix by 1 A

Forlani, G.; Sabbioni, G.; Ragno, D.; Petrollino, D.; Borgatti, M. Phenyl-substituted aminomethylene-bisphosphonates inhibit human P5C reductase and show antiproliferative activity against proline-hyperproducing tumour cells (2021), J. Enzyme Inhib. Med. Chem., 36, 1248-1257 .
Organisms: Homo sapiens
Protein: PYCR1 (P32322)
Substrates and products: 1-pyrroline-5-carboxylate + NADH + H+ -> L-proline + NAD+; 1-pyrroline-5-carboxylate + NADPH + H+ -> L-proline + NADP+
Inhibitors (-): ([[(3,5-dibromophenyl)methyl]amino]methylene)bis(phosphonic acid) (competitive inhibition against both 1-pyrroline 5-carboxylate and NADPH. Growth of myelogenous erythroleukemic K562 and epithelial breast cancer MDA-MB-231 cell lines is progressively impaired by concentrations ranging from 1-100 microM); ([[(3,5-dichlorophenyl)methyl]amino]methylene)bis(phosphonic acid) (competitive inhibition against both 1-pyrroline 5-carboxylate and NADPH); 4-bromopargyline; Pargyline
IC50: 0.00039 mM for ([[(3,5-dibromophenyl)methyl]amino]methylene)bis(phosphonic acid) (substrate NADPH, pH 7.5, 30°C); 0.00048 mM for ([[(3,5-dibromophenyl)methyl]amino]methylene)bis(phosphonic acid) (substrate NADH, pH 7.5, 30°C); 0.00074 mM for ([[(3,5-dichlorophenyl)methyl]amino]methylene)bis(phosphonic acid) (substrate NADPH, pH 7.5, 30°C); 0.00078 mM for ([[(3,5-dichlorophenyl)methyl]amino]methylene)bis(phosphonic acid) (substrate NADH, pH 7.5, 30°C); 0.0087 mM for 4-bromopargyline (substrate NADPH, pH 7.5, 30°C); 0.081 mM for Pargyline (substrate NADPH, pH 7.5, 30°C); 0.234 mM for 4-bromopargyline (substrate NADH, pH 7.5, 30°C); 10 mM for Pargyline (IC50 value above 10 mM, substrate NADH, pH 7.5, 30°C)
KM: 0.088 mM for NADH (pH 7.5, 30°C); 0.223 mM for NADPH (pH 7.5, 30°C)
Source tissue: K-562 cell; MDA-MB-231 cell
Cloning: expression in Escherichia coli

Forlani, G.; Nocek, B.; Ruszkowski, M. Peculiar substrate specificity of delta1-pyrroline-5-carboxylate reductase in the obligately fermentative bacterium Zymomonas mobilis (2021), Mol. Biol. Rep., 48, 6205-6211 .
Organisms: Zymomonas mobilis subsp. mobilis, Zymomonas mobilis subsp. mobilis ATCC 31821
Protein: proC (Q5NQR9) [Zymomonas mobilis subsp. mobilis, Zymomonas mobilis subsp. mobilis ATCC 31821]
Substrates and products: 1-pyrroline-5-carboxylate + NADH + H+ -> L-proline + NAD+ [Zymomonas mobilis subsp. mobilis, Zymomonas mobilis subsp. mobilis ATCC 31821]; 1-pyrroline-5-carboxylate + NADPH + H+ -> L-proline + NADP+ [Zymomonas mobilis subsp. mobilis, Zymomonas mobilis subsp. mobilis ATCC 31821]
Cofactors: NADH (maximal activity is evident with cofactor NADH) [Zymomonas mobilis subsp. mobilis]; NADPH (higher affinity for NADPH than NADH) [Zymomonas mobilis subsp. mobilis]
Inhibitors (-): L-proline [Zymomonas mobilis subsp. mobilis]; NaCl [Zymomonas mobilis subsp. mobilis]; NAD+ [Zymomonas mobilis subsp. mobilis]; NADP+ [Zymomonas mobilis subsp. mobilis]
IC50: 1.4 mM for NAD+ (substrate NADPH, pH 7.5, 30°C) [Zymomonas mobilis subsp. mobilis]; 7.4 mM for NAD+ (substrate NADH, pH 7.5, 30°C) [Zymomonas mobilis subsp. mobilis]; 22.6 mM for NADP+ (substrate NADH, pH 7.5, 30°C) [Zymomonas mobilis subsp. mobilis]; 96 mM for L-proline (substrate NADH, pH 7.5, 30°C) [Zymomonas mobilis subsp. mobilis]; 107 mM for L-proline (substrate NADPH, pH 7.5, 30°C) [Zymomonas mobilis subsp. mobilis]; 130 mM for NaCl (substrate NADPH, pH 7.5, 30°C) [Zymomonas mobilis subsp. mobilis]; 1144 mM for NaCl (substrate NADH, pH 7.5, 30°C) [Zymomonas mobilis subsp. mobilis]
KM: 0.135 mM for NADH (pH 7.5, 30°C) [Zymomonas mobilis subsp. mobilis]; 0.273 mM for 1-pyrroline-5-carboxylate (cosubstrate NADH, pH 7.5, 30°C) [Zymomonas mobilis subsp. mobilis]; 0.719 mM for NADPH (pH 7.5, 30°C) [Zymomonas mobilis subsp. mobilis]; 1.053 mM for 1-pyrroline-5-carboxylate (cosubstrate NADPH, pH 7.5, 30°C) [Zymomonas mobilis subsp. mobilis]
kcat: 6 s-1 for NADPH (pH 7.5, 30°C) [Zymomonas mobilis subsp. mobilis]; 27 s-1 for NADH (pH 7.5, 30°C) [Zymomonas mobilis subsp. mobilis]
kcat/KM: 8.4 mM-1 s-1 for NADPH (pH 7.5, 30°C) [Zymomonas mobilis subsp. mobilis]; 196 mM-1 s-1 for NADH (pH 7.5, 30°C) [Zymomonas mobilis subsp. mobilis]
Specific activity: 9.3 µmol/min/mg (substrate NADPH, pH 7.5, 30°C) [Zymomonas mobilis subsp. mobilis]; 36.53 µmol/min/mg (substrate NADH, pH 7.5, 30°C) [Zymomonas mobilis subsp. mobilis]
pH optimum: 6.5 (and 7.7) [Zymomonas mobilis subsp. mobilis]; 7.6 (and 6.5) [Zymomonas mobilis subsp. mobilis]
Cloning: expression in Escherichia coli [Zymomonas mobilis subsp. mobilis]
Names used: PROC [Zymomonas mobilis subsp. mobilis]